ANPEP (Homo sapiens): relations recorded in Recon X
Pathway Commons derived these pairs by rule from the database's reactions. Any PMIDs belong to those reactions, and may not test the pair.

ANPEP catalyses a step that follows the step catalysed by GGT1 [PMID 6126478, 15469854]; NME1 [PMID 1968061, 3511062, 12675513]; NME1-NME2 [PMID 1968061, 3511062, 12675513]; NME2 [PMID 1968061, 3511062, 12675513]; NME3 [PMID 1968061, 3511062, 12675513]; NME4 [PMID 1968061, 3511062, 12675513]; NME5 [PMID 1968061, 3511062, 12675513]; NME6 [PMID 1968061, 3511062, 12675513]; NME7 [PMID 1968061, 3511062, 12675513]; PKLR [PMID 1968061, 3511062, 12675513]; PKM [PMID 1968061, 3511062, 12675513]; SLC15A2 [PMID 12675513, 12905028].
ANPEP catalyses a step that precedes the step catalysed by ABCA1 [PMID 6126478, 12675513, 14770309, 14770310]; ALDH1A3 [PMID 6884990, 12675513, 12810727]; ALDH3A1 [PMID 6884990, 12675513, 12810727]; ALDH3B1 [PMID 6884990, 12675513, 12810727]; ALDH3B2 [PMID 6884990, 12675513, 12810727]; ATG9B [PMID 12675513, 18042542]; BAAT [PMID 11980911, 12675513]; CDO1 [PMID 12675513, 14514920]; CNDP1 [PMID 4919261, 6993048, 12473676, 12675513, 20178671]; CNDP2 [PMID 964683, 4074331, 4919261, 6993048, 12473676, 12675513 and 1 more]; DPEP1 [PMID 964683, 4074331, 12675513]; ENPP1 [PMID 3741411, 6884990, 10884298, 12239217, 12543708, 12675513 and 1 more]; GATM [PMID 3800397, 8547310, 12675513]; GCLC [PMID 12675513]; GCLM [PMID 12675513]; GNMT [PMID 10843803, 11810299, 12675513]; GOT1 [PMID 7113743, 12675513, 15189131]; GSS [PMID 447639, 7646467, 12675513]; NOS3 [PMID 12675513, 18042542]; NUDT12 [PMID 3741411, 6884990, 10884298, 12239217, 12543708, 12675513 and 1 more]; PEPD [PMID 2317925, 12675513, 14580160, 15552267, 18340504]; PPCS [PMID 12675513]; RPL36A [PMID 11923312, 12675513, 12906824, 15893380]; SHMT1 [PMID 8505317, 8611185, 9038835, 12675513]; SLC1A4 [PMID 6126478, 12675513, 14530974].
ANPEP catalyses a step that precedes the step catalysed by SLC1A5 [PMID 6126478, 12675513, 14530974]; SLC32A1 [PMID 12675513, 12750892, 15383652]; SLC36A1 [PMID 6126478, 11390972, 11959859, 12675513]; SLC38A1 [PMID 6126478, 10747860, 10891391, 10930503, 11325958, 11342143 and 1 more]; SLC38A2 [PMID 6126478, 10747860, 10891391, 10930503, 11325958, 11342143 and 1 more]; SLC38A4 [PMID 6126478, 10747860, 10891391, 10930503, 11325958, 11342143 and 1 more]; SLC38A5 [PMID 6126478, 12675513, 12845534, 18195088]; SLC3A2 [PMID 200, 6126478, 10574970, 10734121, 10863037, 12675513 and 2 more]; SLC43A2 [PMID 6126478, 12675513, 14624363, 15659399]; SLC6A14 [PMID 6126478, 10747860, 10891391, 10930503, 11133652, 11325958 and 4 more]; SLC6A5 [PMID 6126478, 12675513, 12719981]; SLC7A10 [PMID 6126478, 10734121, 10863037, 12675513, 14770310]; SLC7A5 [PMID 6126478, 12675513, 14770309, 14770310]; SLC7A6 [PMID 6126478, 12675513, 14770309, 14770310]; SLC7A8 [PMID 200, 6126478, 10574970, 10734121, 10863037, 12675513 and 2 more]; TPP1 [PMID 3293467, 4778946, 6746633, 7171621, 12675513].
ANPEP controls consumption of L-cysteinylglycine [PMID 6126478, 12675513].
ANPEP controls production of L-cysteine [PMID 6126478, 12675513]; glycine [PMID 6126478, 12675513].